MNXR174220: biotin synthase

Reaction: (4R,5S)-dethiobiotin + 2 S-adenosyl-L-methionine + L-cysteine = 2 5'-deoxyadenosine + L-alanine + biotin + 2 L-methionine
Not balanced or not checked.
EC numbers: 2.8.1.6 (biotin synthase)

The same reaction in each source database:
- ModelSEED rxn17731 (biotin synthase; 2.8.1.6-RXN.c; bioB; dethiobiotin:sulfur sulfurtransferase): 2 S-Adenosyl-L-methionine + L-Cysteine + Dethiobiotin = L-Alanine + 2 L-Methionine + BIOT + 2 5'-Deoxyadenosine
